Organism: Homo sapiens

Complexes listed under this subunit:
1. [this subunit] x2 [PDB; PDB:7z0j]

Subunit: PEX13